palytoxin
Rattus norvegicus, Comparative Toxicogenomics Database, MeSH C010272

Effects on cell and tissue processes:
- Calcium deficiency promotes the reaction [palytoxin results in increased cell death], in Aorta, Myocytes, Smooth Muscle, Cell Line (PMID 16092085)
- Ouabain promotes the reaction [palytoxin results in increased cell death], in Aorta, Myocytes, Smooth Muscle, Cell Line (PMID 16092085)
- palytoxin results in increased cell death, in Aorta, Myocytes, Smooth Muscle, Cell Line (PMID 16092085)
- Sodium deficiency promotes the reaction [palytoxin results in increased cell death], in Aorta, Myocytes, Smooth Muscle, Cell Line (PMID 16092085)
- palytoxin results in increased membrane depolarization, in Aorta, Myocytes, Smooth Muscle, Cell Line (PMID 16092085)
- palytoxin results in decreased plasma membrane organization, in PC12 Cells, Cell Membrane (PMID 21913210)
- palytoxin results in increased positive regulation of necrotic cell death, in PC12 Cells (PMID 21913210)
